Steroidogenesis Dysregulation
Key event 2367, AOP-Wiki

Level of organisation: Cellular

Part of:
- Emerging OPFRS reproductive outcome pathway (AOP 595, as key event)